EC 1.6.5.9, NADH:ubiquinone reductase (non-electrogenic) (SABIO-RK enzyme)
Other names: NADH:ubiquinone oxidoreductase; ubiquinone reductase; coenzyme Q reductase; dihydronicotinamide adenine dinucleotide-coenzyme Q reductase; DPNH-coenzyme Q reductase; DPNH-ubiquinone reductase; NADH-coenzyme Q oxidoreductase; NADH-coenzyme Q reductase; NADH-CoQ oxidoreductase; NADH-CoQ reductase; NADH-ubiquinone reductase; NADH-ubiquinone oxidoreductase; reduced nicotinamide adenine dinucleotide-coenzyme Q reductase; NADH-Q6 oxidoreductase; electron transfer complex I; NADH2 dehydrogenase (ubiquinone)
Class: Oxidoreductases > Acting on NADH or NADPH > With a quinone or similar compound as acceptor

Reactions measured:
- NAD+ + Ubiquinol <-> NADH + H+ + Ubiquinone
- NADH + 2 Hexacyanoferrate(III) <-> NAD+ + H+ + 2 Hexacyanoferrate(II)